L-valine biosynthesis in Salmonella gallinarum (strain 287/91 / NCTC 13346)

Class: Amino-acid biosynthesis

Sub-pathway: L-valine from pyruvate
Step 2 of 4: Ketol-acid reductoisomerase (NADP(+)), gene ilvC (SG3533), UniProt B5RFS8, EC 1.1.1.86
  (2R)-2,3-dihydroxy-3-methylbutanoate + NADP(+) = (2S)-2-acetolactate + NADPH + H(+) [RHEA:22068]
  (2R,3R)-2,3-dihydroxy-3-methylpentanoate + NADP(+) = (S)-2-ethyl-2-hydroxy-3-oxobutanoate + NADPH + H(+) [RHEA:13493]
  Cofactors: Mg(2+)
  Evidence for the pathway: by sequence model
Step 3 of 4: Dihydroxy-acid dehydratase, gene ilvD (SG3538), UniProt B5RFT3, EC 4.2.1.9
  (2R)-2,3-dihydroxy-3-methylbutanoate => 3-methyl-2-oxobutanoate + H2O [RHEA:24809]
  (2R,3R)-2,3-dihydroxy-3-methylpentanoate => (S)-3-methyl-2-oxopentanoate + H2O [RHEA:27694]
  Cofactors: [2Fe-2S] cluster, Mg(2+)
  Function: Functions in the biosynthesis of branched-chain amino acids. Catalyzes the dehydration of (2R,3R)-2,3-dihydroxy-3-methylpentanoate (2,3-dihydroxy-3-methylvalerate) into 2-oxo-3-methylpentanoate (2-oxo-3-methylvalerate) and of (2R)-2,3-dihydroxy-3-methylbutanoate (2,3-dihydroxyisovalerate) into 2-oxo-3-methylbutanoate (2-oxoisovalerate), the penultimate precursor to L-isoleucine and L-valine, respectively.
  Evidence for the pathway: by sequence model
